Pathway figure: SCF is highly expressed in IPF lungs and blood
Paper: Inhibition of the stem cell factor 248 isoform attenuates the development of pulmonary remodeling disease. Andrew Rasky, et al. Am J Physiol Lung Cell Mol Physiol. 2020 Jan 1;318(1):L200-L211. PMC6985874, F1
Automatic matches of the figure's words to Homo sapiens gene names (unchecked): IK, ITGAV, PIM1, ACTB, KLF1, FRK, MEF2C, RPL7, NFKBIA, STAT3

Caption: SCF is highly expressed in IPF lungs and blood. A: ingenuity IPA was utilized to generate KIT-KITLG interaction and transcriptional activation network. The resulting network was then overlaid with gene expression data sets from IPF lung biopsies relative to normal lung explants (GSE24206). KIT-activated kinases and transcription factors are shown in large font and direct downstream targets for the activated transcription factors are shown in small fonts. Solid arrowheads indicated activation (A) or expression (E). Significantly upregulated (≥ 1.5-fold change and P ≤ 0.05) and downregulated (≥ −1.5-fold change and P ≤ 0.05) are depicted in red and green color, respectively. B: serum from normal (n = 9) or patients newly diagnosed with IPF by high-resolution computed tomography assessment (n = 41) were measured for SCF levels using a specific ELISA (R&D Systems, Rochester, MN). Levels of SCF were measured in serum collected after diagnosis. IPA, Integrated Pathway Analysis; IPF, idiopathic pulmonary fibrosis; SCF, stem cell factor.
